Influenza A virus (IAV) cell entry
Key event 2159, AOP-Wiki

Level of organisation: Cellular
Cell type: respiratory epithelial cell
Organ: respiratory tract
Component: process protein localization to endosome (GO:0036010), object clathrin-coated vesicle membrane (GO:0030665), action occurrence
Component: process receptor-mediated endocytosis (GO:0006898), object influenzavirus hemagglutinin (PR:000049750), action occurrence
Component: process membrane fusion (GO:0061025), object vesicle membrane (GO:0012506), action occurrence
Upstream events: Influenza A Virus (IAV) binds sialic acid glycan receptor
Downstream events: Immune mechanisms antagonized by viral proteins
Taxa (evidence): human (high), dog (high)
Life stages: All life stages (moderate)
Sex: Unspecific (high)

Part of:
- Binding of Influenza A Virus (IAV) to Sialic Acid Glycan Receptor leads to viral infection proliferation (AOP 506, as key event)

How it works:
IAV has two major surface proteins: hemagglutinin (HA) and neuraminidase (NA). HA binds to sialic acid glycans on the host cell surface to facilitate viral entry (1,2). Following this, the virion enters the cell through receptor—mediated endocytosis (usually involving clathrin) or micropinocytosis (1,3,4). The virus is then trafficked to the endosome, where the change in pH activates the M2 ion channel protein of the virus, leading to a conformational change in the HA exposing the fusion peptide and causing subsequent fusion of the viral envelope with the membrane of the vesicle (1). Following fusion, the vRNPs are released into the cytoplasm in a process known as “uncoating” and trafficked to the nucleus (1). This entire process takes about 10 minutes (5)

How it is measured or detected:
Reference | Technique | Finding
Matlin, K.S., Reggio, H., Helenius, A. & Simons, K. Infectious entry pathway of influenza-virus in a canine kidney-cell line. J. Cell Biol. 91, 601–613 (1981) | Electron microscopy | Virus was seen bound to microvilli, in coated pits, coated vesicles, and large smooth-surfaced vacuoles, low pH was required for fusion, suggesting entry by endocytosis
Rust, M., Lakadamyali, M., Zhang, F. et al. Assembly of endocytic machinery around individual influenza viruses during viral entry. Nat Struct Mol Biol 11, 567–573 (2004). https://doi.org/10.1038/nsmb769 | Real- time fluorescent microscopy | Clathrin-mediated and clathrin- and caveolin-independent endocytic pathways used in parallel with similar efficiency
De Vries, E. et. al., Dissection of the Influenza A Virus Endocytic Routes Reveals Macropinocytosis as an Alternative Entry Pathway. Plos Pathogens (2011). https://doi.org/10.1371/journal.ppat.1001329 | Luciferase reporter assay | Macropinocytosis is an alternative entry pathway
Chen, C. and Zhuang, X. Epsin 1 is a cargo- specific adaptor for the clathrin-mediated endocytosis of the influenza virus | Colocalization of immunofluorescence | influenza entry via clathrin- mediated pathway
Sieczkarski, S. and Whittaker, G. Influenza Virus Can Enter and Infect Cells in the Absence of Clathrin-Mediated Endocytosis | Flow cytommetry | IAV cell entry via non-clathrin dependent route

References:
- Dou, D., et. al. Influenza A Virus Cell Entry, Replication, Virion Assembly, and Movement. Front. Immunol. (2018) https://doi.org/10.3389/fimmu.2018.01581
- Sempere Borau, M. and Stertz, S. Entry of influenza A virus into host cells- recent progress and remaining challenges. Current Opinion in Virology (2021) https://doi.org/10.1016/j.coviro.2021.03.001
- Matlin, K.S., Reggio, H., Helenius, A. & Simons, K. Infectious entry pathway of influenza-virus in a canine kidney-cell line. J. Cell Biol. 91, 601–613 (1981) https://doi.org/10.1083/jcb.91.3.601
- De Vries, E. et. al., Dissection of the Influenza A Virus Endocytic Routes Reveals Macropinocytosis as an Alternative Entry Pathway. Plos Pathogens (2011). https://doi.org/10.1371/journal.ppat.1001329
- Dou D, Hernandez-Neuta I, Wang H, Ostbye H, Qian X, Thiele S, et al. Analysis of IAV replication and co-infection dynamics by a versatile RNA viral genome labeling method. Cell Rep (2017) 20:251–63. doi:10.1016/j.celrep.2017.06.021